The 5 TMS YgjV (YgjV) Family (TC 9.B.221)

Transporter Classification Database family. Class 9: Incompletely Characterized Transport Systems; subclass 9.B: Putative transport proteins. 15 transport systems.

9.B.221.1.1  The YgjV protein of 183 aas and 5 TMSs. Its gene, ygjV, may be a constituent in the Erwinia chrysanthemi KdgR regulon (Rodionov et al. 2004).
Example: YgjV of E.coli
Protein: ygjV (P42603) - Inner membrane protein YgjV - Escherichia coli (strain K12) - 5 TMS - Cell inner membrane / Multi-pass membrane protein

9.B.221.1.2  YgjV homologue of 178 aas and 5 TMSs.
Example: YgjV of Yersinia kristensenii
Protein: C4TZN8 - Inner membrane protein ygjV - Yersinia kristensenii ATCC 33638 - 5 TMS

9.B.221.1.3  YgjV homologue of 179 aas and 7 TMSs.
Example: YgjV of Candidatus Wolfebacteria bacterium
Protein: AKM77925.1 - hypothetical protein UX70_C0001G0196 - Candidatus Wolfebacteria bacterium GW2011_GWB1_47_1 - 7 TMS

9.B.221.1.4  Uncharacterized protein of 184 aas and 6 TMSs.
Example: UP of Clostridium sp. CAG:413
Protein: R6P3E2 - Uncharacterized protein - Clostridium sp. CAG:413 - 6 TMS

9.B.221.1.5  Uncharacterized protein of 122 aas and 5 TMSs
Example: UP of Salicola phage SCTP-2
Protein: ASV44226.1 - hypothetical protein PBI_SCTP2_211 - Salicola phage SCTP-2 - 4 TMS

9.B.221.1.6  Uncharacterized protein of 189 aas and 6 TMSs in a 2 + 4 TMS arrangement.
Example: UP of Shewanella pealeana
Protein: ABV88347.1 - hypothetical protein Spea_3030 - Shewanella pealeana ATCC 700345 - 5 TMS

9.B.221.1.8  Uncharacterized inner membrane proteinof 200 aas and 5 - 7 TM
Example: UP of Cryobacterium psychrotolerans
Protein: SDL00338.1 - inner membrane protein - Cryobacterium psychrotolerans - 5 TMS

9.B.221.1.9  Uncharacterized protein of 188 aas and 5 TMSs.
Example: UP of Zetaproteobacteria bacterium (marine metagenome)
Protein: PCJ99133.1 - hypothetical protein COA45_06740 - Zetaproteobacteria bacterium - 4 TMS

9.B.221.1.10  Uncharacterized protein of 184 aas and 5 - 6 TMSs.
Example: UP of Pseudobutyrivibrio xylanivorans
Protein: WP_151624151.1 - hypothetical protein - Pseudobutyrivibrio xylanivorans - 5 TMS

9.B.221.1.11  Uncharacterized protein of 175 aas and 7 putative TMSs.
Example: UP of Micavibrio sp. (marine metagenome)
Protein: MAM34034.1 - hypothetical protein CMH28_03065 - Micavibrio sp. - 5 TMS

9.B.221.1.12  Uncharacterized protein of 173 aas and 4 - 5 TMSs.
Example: UP of Streptococcus mutans
Protein: EMC02884.1 - hypothetical protein SMU68_05708 - Streptococcus mutans NFSM1 - 4 TMS

9.B.221.2.1  Imp-YgjV of 205 aas and 7 TMSs.
Example: Imp-YgjV of Limnohabitans sp. T6-5
Protein: WP_108373806.1 - hypothetical protein - Limnohabitans sp. T6-5 - 7 TMS

9.B.221.2.2  Uncharacterized protein of 219 aas and 7 TMSs. May be related to proteins in 9.B.221.1.
Example: UP of Komagataeibacter europaeus
Protein: WP_081499969.1 - hypothetical protein - Komagataeibacter europaeus - 7 TMS

9.B.221.2.3  Uncharacterized protein of 176 aas and 5 or 6 TMSs. This protein also shows extensive sequence similarity with family 9.B.221.1, suggesting that proteins in the YjgV family proteins (TC# 9.B.221.1) are members of the TOG superfamily.
Example: UP of Dongia sp.
Protein: WP_028098897.1 - hypothetical protein - Dongia sp. URHE0060 - 5 TMS

9.B.221.2.4  Uncharacterized protein of 169 aas and 5 TMSs.
Example: UP of Azospirillum brasilense
Protein: WP_119506911.1 - hypothetical protein - Azospirillum brasilense - 5 TMS